# TFIIH basal transcription factor complex helicase XPD subunit (ERCC2, UniProt P18074)

Organism: Homo sapiens
EC: 3.6.4.12

## Function
ATP-dependent 5'-3' DNA helicase, component of the core-TFIIH basal transcription factor. Involved in nucleotide excision repair (NER) of DNA by opening DNA around the damage, and in RNA transcription by RNA polymerase II by anchoring the CDK-activating kinase (CAK) complex, composed of CDK7, cyclin H and MAT1, to the core-TFIIH complex. Involved in the regulation of vitamin-D receptor activity. As part of the mitotic spindle-associated MMXD complex it plays a role in chromosome segregation. Might have a role in aging process and could play a causative role in the generation of skin cancers.